ANT1 (SGD:S000006332)
Organism: Saccharomyces cerevisiae S288C
Type: Gene Ontology causal activity model

Annotated activities:
- ANT1 has adenine nucleotide transmembrane transporter activity [direct assay: PMID 11566870]
- ANT1 acts in peroxisome organization [mutant phenotype: PMID 11390660]
- ANT1 acts in fatty acid beta-oxidation [mutant phenotype: PMID 11390660]
- ANT1 acts in ATP transport [direct assay: PMID 11566870]
Other statements:
- ANT1 (located in cytoplasm) [high throughput direct assay: PMID 11914276]
- ANT1 (located in peroxisomal membrane) [direct assay: PMID 11566870]